# DISP1
Organism: Homo sapiens

Complexes listed under this subunit:
1. DISP1 x2 [PDB; PDB:7e2h]
2. SHH, DISP1 [PDB; PDB:7e2i]